POT1 (protection of telomeres 1 homolog (S. pombe))
Signalling relations curated in SPIKE. Organism: Homo sapiens.

Member of: TRF1 complex (complex)
Interacts with: TERF2IP (Y2H) [PMID 17145710]; ACD (IP) [PMID 16189514, 16713569]; TINF2 (Y2H) [PMID 17145710]; TERF2 (Y2H) [PMID 17145710]; TERF1 (Y2H) [PMID 17145710]